Protein: IRF8 (interferon regulatory factor 8)
Species: Homo sapiens
Database: PhosphoSitePlus regulatory sites
Protein type: DNA-binding; Transcription factor
UniProt: Q02556

Modified sites with a known effect (3):
- Y107 phosphorylation: QLDISEPyKVYRIVP | domain IRF | process: transcription, inhibited | note: represses PTPN13 promoter activity | PMID 18195016
- Y110 phosphorylation: ISEPYKVyRIVPEEE | domain IRF | process: transcription, inhibited; transcription, altered | note: represses PTPN13 promoter activity | PMID 11483597; 18195016
- S151 phosphorylation: DELIKEPsVDDYMGM | function: molecular association, regulation; phosphorylation | process: cell cycle regulation; transcription, induced | protein binding: STING (induced) | note: induces STING phosphorylation | PMID 35973990
